aeon_models model_map4_RA_M1_macrophage (SBML model, repository sybila/casq-fork) (part 1 of 3)

Created by CaSQ 1.3.1


Species
- MYD88/TIRAP_complex_M1 macrophage : Cytoplasm: symbol csa32; levels 0-1
- IL18/IL18R1_complex: symbol csa6; levels 0-1
- TRADD/TRAF2/RIP1_complex_M1 macrophage : Cytoplasm: symbol csa37; levels 0-1
- RELA/NFKB1_complex_M1 macrophage : nucleus: symbol csa72; levels 0-1
- TRAF6/TAB1/TAB2/TAK1_complex: symbol csa16; levels 0-1
- RELA/NFKB1_complex_M1 macrophage : nucleus_1: symbol csa9; levels 0-1
- IKK_complex: symbol csa8; levels 0-1
- IKKE/TBK1_complex: symbol csa58; levels 0-1; fixed
- IRAK1/IRAK4_complex_M1 macrophage : Cytoplasm: symbol csa15; levels 0-1
- MYD88/TIRAP_complex_M1 macrophage : Cytoplasm_1: symbol csa30; levels 0-1
- RELA/NFKB1_complex_M1 macrophage : Cytoplasm: symbol csa13; levels 0-1
- ITGB1/ITGA1_complex: symbol csa297; levels 0-1; fixed
- TRAF6/IRAK1/IRAK4_complex: symbol csa11; levels 0-1
- TRAF6/ECSIT/MEKK1/TAB1/TAB2/TAK1_complex: symbol csa3; levels 0-1
- TNF/TNFRSF1A_complex: symbol csa39; levels 0-1
- MYD88/TIRAP/TOLLIP_complex_M1 macrophage : Cytoplasm_active: symbol csa12; levels 0-1
- UEV1A/UBC13_complex: symbol csa35; levels 0-1; fixed
- TLR9/DNA_complex: symbol csa20; levels 0-1
- IL1/IL1R_complex: symbol csa21; levels 0-1
- SMAD2/SARA_complex: symbol csa59; levels 0-1; fixed
- NFKBIA/RELA/NFKB1_complex: symbol csa2; levels 0-1; fixed
- SHP2/GRB2_complex: symbol csa57; levels 0-1
- MYD88/TIRAP/TOLLIP/IRAK1/IRAK4_complex: symbol csa10; levels 0-1
- GAL/GALR2_complex: symbol csa384; levels 0-1
- TRAM1/TRIF_complex: symbol csa76; levels 0-1
- GNA12/GNA13_complex: symbol csa386; levels 0-1
- notch1/JAG1_complex: symbol csa60; levels 0-1; fixed
- IRAK1/IRAK4/MYD88_complex: symbol csa33; levels 0-1
- IRAK1/IRAK4_complex_M1 macrophage : Cytoplasm_1: symbol csa19; levels 0-1
- TLR3/dsRNA_complex: symbol csa36; levels 0-1
- GNB/GNG/GNAI1_complex: symbol csa88; levels 0-1; fixed
- TRAF2/RIP1/TRADD/TAK1/TAB1/TAB2_complex: symbol csa38; levels 0-1
- NFKB1/TPL2_complex: symbol csa17; levels 0-1; fixed
- GNB/GNG_complex: symbol csa87; levels 0-1
- TRADD/TRAF2/RIP1_complex_M1 macrophage : Cytoplasm_1: symbol csa4; levels 0-1
- IFNAR1/IFNAR2_complex: symbol csa43; levels 0-1; fixed
- IFNAR1/IFNAR2/IFNa/JAK1/Tyk2_complex: symbol csa46; levels 0-1
- IFNGR1/IFNGR2/IFNg/JAK1/JAK2_complex: symbol csa50; levels 0-1
- ARI/ARII_complex: symbol csa70; levels 0-1; fixed
- ARI/ARII/INHBB_complex: symbol csa306; levels 0-1
- STAT3/STAT3_complex: symbol csa66; levels 0-1
- IFNE/IFNAR1/IFNAR2/JAK1/Tyk2_complex: symbol csa379; levels 0-1
- IFNAR1/IFNAR2/IFNb_complex: symbol csa44; levels 0-1
- STAT4/STAT4_complex: symbol csa84; levels 0-1
- RXRa/NUR77_complex: symbol csa56; levels 0-1
- IKKE/TBK1/TRAF3_complex: symbol csa26; levels 0-1
- TLR1/TLR2_complex_M1 macrophage: Cytoplasmic membrane up: symbol csa28; levels 0-1
- TLR5/flagellin_complex: symbol csa24; levels 0-1
- gamma secretase complex_complex: symbol csa62; levels 0-1; fixed
- NICD/CSL/SKIP/MAML1/ep300_complex: symbol csa63; levels 0-1
- FASL/FAS_complex: symbol csa91; levels 0-1
- HIF1_complex: symbol csa89; levels 0-1
- IL12RB_complex: symbol csa80; levels 0-1
- IL23R/IL12RB1/IL23/JAK1/TYK2_complex: symbol csa65; levels 0-1
- IL23R/IL12RB1_complex: symbol csa69; levels 0-1; fixed
- IL23R/IL12RB1/IL23_complex: symbol csa67; levels 0-1
- IL12RB/IL12_complex: symbol csa81; levels 0-1
- TLR7/TLR8_complex: symbol csa5; levels 0-1; fixed
- STAT1/STAT2/IRF9_complex: symbol csa49; levels 0-1
- STAT1/STAT1_complex: symbol csa54; levels 0-1
- MYD88/TIRAP/IRAK4/IRAK1_complex: symbol csa27; levels 0-1
- SMAD2/SMAD4_complex: symbol csa75; levels 0-1
- IL6/IL6R/IL6ST/JAK2_complex: symbol csa78; levels 0-1
- IFNGR1/IFNGR2_complex: symbol csa64; levels 0-1; fixed
- IFNGR1/IFNGR2/IFNg_complex: symbol csa51; levels 0-1
- IL6/IL6R/IL6ST_complex: symbol csa82; levels 0-1
- IL12RB/IL12/TYK2/JAK2_complex: symbol csa79; levels 0-1
- ACKR3/CXCL12_complex: symbol csa85; levels 0-1
- CXCR1/IL8/JAK2_complex: symbol csa93; levels 0-1
- CCL2/CCR2_complex: symbol csa86; levels 0-1
- CSF2RA/CSF2RB_complex: symbol csa42; levels 0-1
- p300/SP1_complex: symbol csa73; levels 0-1
- NLRP3 INFLAMMASOME_complex: symbol csa90; levels 0-1
- IFNAR1/IFNAR2/IFNa_complex: symbol csa45; levels 0-1
- CCR2/CCL2/JAK2_complex: symbol csa94; levels 0-1
- C5a/C5aR1_complex: symbol csa40; levels 0-1
- CXCR1/IL8_complex: symbol csa92; levels 0-1
- CCL21/CCR7_complex: symbol csa272; levels 0-1
- CCL21/CCR7/JAK2_complex: symbol csa273; levels 0-1
- CXCL13/ACKR4_complex: symbol csa276; levels 0-1
- IKK1/IKK2_complex: symbol csa279; levels 0-1
- RELA/NFKB1/NFKBIE_complex: symbol csa280; levels 0-1
- TNFSF11/TNFRSF11_complex: symbol csa290; levels 0-1
- TNFSF11/TNFRSF11/TRAF6/TRAF2_complex: symbol csa291; levels 0-1
- ITGB1/ITGA1/col4a_complex: symbol csa298; levels 0-1
- TLR1/TLR2_complex_M1 macrophage: Cytoplasmic membrane up_1: symbol csa25; levels 0-1; fixed
- MYD88/TIRAP/TOLLIP_complex_M1 macrophage : Cytoplasm: symbol csa1; levels 0-1
- ITGB1/ITGA1/col4a/PTK2_complex: symbol csa299; levels 0-1
- TLR4/Md2/CD14_complex: symbol csa18; levels 0-1; fixed
- ARI/ARII/INHBA_complex: symbol csa71; levels 0-1
- IL11Ra/IL6ST/IL11_complex: symbol csa314; levels 0-1; fixed
- IL11Ra/IL6ST/IL11/JAK1_complex: symbol csa315; levels 0-1
- CXCL1/CXCR1_complex: symbol csa377; levels 0-1
- IFNE/IFNAR1/IFNAR2_complex: symbol csa378; levels 0-1
- IFNAR1/IFNAR2/IFNB/JAK1/Tyk2_complex: symbol csa47; levels 0-1
- TLR2/TLR6_complex: symbol csa23; levels 0-1
- HLA-B/LILRB1_complex: symbol csa396; levels 0-1; fixed
- STAT5/CRKL_complex: symbol csa405; levels 0-1
- CD40LG/ITGB1/ITGA1_complex: symbol csa458; levels 0-1; fixed
- IL18_M1 macrophage : Extracellular Space: symbol sa1; levels 0-1
- p38 MAP KINASE_phosphorylated_M1 macrophage : nucleus: symbol sa2; levels 0-1
- MK2_phosphorylated: symbol sa3; levels 0-1
- TAK1: symbol sa5; levels 0-1; fixed
- NIK: symbol sa7; levels 0-1
- MYD88_M1 macrophage : Cytoplasm: symbol sa8; levels 0-1
- MYD88_M1 macrophage : Cytoplasm_active: symbol sa9; levels 0-1
- TRAF6: symbol sa10; levels 0-1
- MKK3_phosphorylated: symbol sa12; levels 0-1
- IL15: symbol sa15; levels 0-1
- IL6_M1 macrophage : Extracellular Space: symbol sa16; levels 0-1
- c5a: symbol sa18; levels 0-1; fixed
- IL1B_M1 macrophage : Extracellular Space: symbol sa20; levels 0-1
- TRADD: symbol sa22; levels 0-1
- NFKBIA_phosphorylated: symbol sa23; levels 0-1
- p38 MAP KINASE_phosphorylated_M1 macrophage : Cytoplasm: symbol sa24; levels 0-1
- TNF_M1 macrophage : Extracellular Space: symbol sa26; levels 0-1
- flagellin_simple_molecule: symbol sa28; levels 0-1; fixed
- IRAK4_phosphorylated: symbol sa30; levels 0-1
- IRAK1: symbol sa31; levels 0-1; fixed
- TRAF6_ubiquitinated: symbol sa32; levels 0-1
- PP4: symbol sa33; levels 0-1; fixed
- TAB1: symbol sa34; levels 0-1; fixed
- TAB2_phosphorylated: symbol sa35; levels 0-1
- IRAK3: symbol sa38; levels 0-1; fixed
- TOLLIP_phosphorylated: symbol sa40; levels 0-1
- MEKK1: symbol sa42; levels 0-1
- ECSIT: symbol sa43; levels 0-1; fixed
- TPL2: symbol sa44; levels 0-1
- NFKB1: symbol sa45; levels 0-1
- MEK1_phosphorylated: symbol sa47; levels 0-1
- MEK2_phosphorylated: symbol sa49; levels 0-1
- ERK1_phosphorylated_M1 macrophage : Cytoplasm: symbol sa52; levels 0-1
- AP-1: symbol sa53; levels 0-1
- AP-1_phosphorylated: symbol sa54; levels 0-1
- MKK6_phosphorylated: symbol sa56; levels 0-1
- MKK4_phosphorylated: symbol sa58; levels 0-1
- MKK7_phosphorylated: symbol sa60; levels 0-1
- JNK1_phosphorylated_M1 macrophage : Cytoplasm: symbol sa62; levels 0-1
- JNK1_phosphorylated_M1 macrophage : nucleus: symbol sa63; levels 0-1
- NOS2_rna: symbol sa64; levels 0-1
- TNFA_gene: symbol sa79; levels 0-1; fixed
- TNFA_rna: symbol sa80; levels 0-1
- Bcl2_rna: symbol sa83; levels 0-1
- XIAP_rna: symbol sa86; levels 0-1
- XIAP: symbol sa88; levels 0-1
- cFLIP_rna: symbol sa90; levels 0-1
- cFLIP: symbol sa92; levels 0-1
- IL12_M1 macrophage : Extracellular Space: symbol sa96; levels 0-1
- COX2_rna: symbol sa98; levels 0-1
- CXCL1_M1 macrophage : Secreted components: symbol sa103; levels 0-1
- CCL3: symbol sa107; levels 0-1
- TNFAIP3_rna: symbol sa109; levels 0-1
- Peptidoglycan_simple_molecule: symbol sa112; levels 0-1; fixed
- IRF5_ubiquitinated_M1 macrophage : Cytoplasm: symbol sa114; levels 0-1
- IRF5_ubiquitinated_M1 macrophage : nucleus: symbol sa115; levels 0-1
- Rac1: symbol sa119; levels 0-1
- PI3K: symbol sa121; levels 0-1
- AKT1: symbol sa123; levels 0-1
- CASP9: symbol sa125; levels 0-1
- BAD_phosphorylated: symbol sa126; levels 0-1
- BAD_M1 macrophage : Cytoplasm: symbol sa127; levels 0-1; fixed
- RAF1: symbol sa129; levels 0-1
- TRAM1: symbol sa134; levels 0-1
- TRAF3: symbol sa136; levels 0-1
- IRF3_phosphorylated: symbol sa139; levels 0-1
- IRF7: symbol sa142; levels 0-1
- OPN: symbol sa152; levels 0-1; fixed
- CXCL10: symbol sa153; levels 0-1
- CXCL11: symbol sa157; levels 0-1
- CXCL9: symbol sa160; levels 0-1
- CD40: symbol sa165; levels 0-1
- CD80: symbol sa168; levels 0-1
- CD86: symbol sa171; levels 0-1
- DNA_simple_molecule: symbol sa176; levels 0-1; fixed
- dsRNA_simple_molecule: symbol sa177; levels 0-1; fixed
- TRIF_M1 macrophage : Cytoplasm: symbol sa178; levels 0-1; fixed
- TRIF_M1 macrophage : Cytoplasm_active: symbol sa179; levels 0-1
- ERK1_phosphorylated_M1 macrophage : nucleus: symbol sa180; levels 0-1
- TRAF2: symbol sa181; levels 0-1; fixed
- RIP1: symbol sa182; levels 0-1; fixed
- cIAP1: symbol sa183; levels 0-1; fixed
- cFLIP_ubiquitinated: symbol sa185; levels 0-1
- ITCH_phosphorylated: symbol sa187; levels 0-1
- ASK1: symbol sa189; levels 0-1
- Prkcd: symbol sa190; levels 0-1; fixed
- NFAT5: symbol sa192; levels 0-1
- c-Jun_gene: symbol sa193; levels 0-1; fixed
- c-JUN_rna: symbol sa194; levels 0-1
- CCL5: symbol sa199; levels 0-1
- FAS_rna: symbol sa201; levels 0-1
- JAG1: symbol sa206; levels 0-1
- BCL3_rna: symbol sa208; levels 0-1
- c-FOS_rna: symbol sa211; levels 0-1
- MMP9: symbol sa215; levels 0-1
- MMP14: symbol sa220; levels 0-1
- Vegfc_rna: symbol sa222; levels 0-1
- CSF2_M1 macrophage : Extracellular Space: symbol sa226; levels 0-1
- O2_simple_molecule: symbol sa227; levels 0-1; fixed
- NOS2: symbol sa228; levels 0-1
- NOS2_phosphorylated: symbol sa229; levels 0-1
- nitric oxide_simple_molecule: symbol sa230; levels 0-1
- BCL2: symbol sa231; levels 0-1
- BAD_M1 macrophage :Mitochondria membrane: symbol sa233; levels 0-1
- FADD: symbol sa235; levels 0-1
- CASP8: symbol sa237; levels 0-1
- CASP3: symbol sa239; levels 0-1
- CASP7: symbol sa241; levels 0-1
- TRAF1_rna: symbol sa243; levels 0-1
- CCL4: symbol sa248; levels 0-1
- MMP3: symbol sa252; levels 0-1
- CCL20: symbol sa256; levels 0-1
- BAX: symbol sa258; levels 0-1
- apoptosis_phenotype: symbol sa260; levels 0-1
- angiogenesis_phenotype: symbol sa261; levels 0-1
- Cell chemotaxis/migration_phenotype: symbol sa264; levels 0-1
- inflammation_phenotype: symbol sa265; levels 0-1
- Matrix degradation_phenotype: symbol sa266; levels 0-1
- T cells activation_phenotype: symbol sa267; levels 0-1
- proliferation/survival_phenotype: symbol sa268; levels 0-1
- osteoclastogenesis_phenotype: symbol sa269; levels 0-1
- IFNa_M1 macrophage : Extracellular Space: symbol sa273; levels 0-1
- IFNb_M1 macrophage : Extracellular Space: symbol sa274; levels 0-1
- Tyk2: symbol sa275; levels 0-1; fixed
- JAK1: symbol sa276; levels 0-1; fixed
- MDM2_phosphorylated: symbol sa278; levels 0-1
- p53: symbol sa279; levels 0-1; fixed
- p53_phosphorylated: symbol sa280; levels 0-1
- BCL2L1: symbol sa281; levels 0-1
- Mcl1_rna: symbol sa285; levels 0-1
- Bim: symbol sa286; levels 0-1
- IFNg: symbol sa287; levels 0-1
- JAK2: symbol sa288; levels 0-1; fixed
- PTPN6_M1 macrophage : Cytoplasm: symbol sa289; levels 0-1; fixed
- STAT2: symbol sa290; levels 0-1; fixed
- STAT1: symbol sa291; levels 0-1; fixed
- IRF9: symbol sa293; levels 0-1; fixed
- SOS1: symbol sa295; levels 0-1
- HRAS: symbol sa297; levels 0-1
- p21_rna: symbol sa300; levels 0-1
- BCL2L1_rna: symbol sa303; levels 0-1
- notch1: symbol sa304; levels 0-1; fixed
- NICD: symbol sa307; levels 0-1
- NCID: symbol sa308; levels 0-1
- SKIP: symbol sa309; levels 0-1; fixed
- CSL: symbol sa310; levels 0-1; fixed
- HES1_rna: symbol sa313; levels 0-1
- HEY1_rna: symbol sa316; levels 0-1
- MAML1: symbol sa317; levels 0-1; fixed
- EP300: symbol sa318; levels 0-1; fixed
- IL18_rna: symbol sa321; levels 0-1
- IL10_rna: symbol sa326; levels 0-1
- STAT3: symbol sa331; levels 0-1
- IL23_M1 macrophage : Extracellular Space: symbol sa333; levels 0-1
- INHBA: symbol sa334; levels 0-1; fixed
- CypA: symbol sa335; levels 0-1; fixed
- PPARg_rna: symbol sa338; levels 0-1; fixed
- p15_rna: symbol sa347; levels 0-1
- SARA: symbol sa349; levels 0-1
- SMAD2_phosphorylated: symbol sa350; levels 0-1
- SMAD4: symbol sa351; levels 0-1; fixed
- SOCS3_rna: symbol sa352; levels 0-1
- hif1a_rna: symbol sa355; levels 0-1
- IL1B_rna: symbol sa358; levels 0-1
- p53_ubiquitinated: symbol sa361; levels 0-1
- CCL2_M1 macrophage : Extracellular Space: symbol sa367; levels 0-1
- CSF1_rna: symbol sa368; levels 0-1
- SOCS3: symbol sa375; levels 0-1
- STAT4: symbol sa377; levels 0-1
- IL12RB1_rna: symbol sa381; levels 0-1
- IL12RB2_rna: symbol sa382; levels 0-1
- IL4_rna: symbol sa385; levels 0-1
- Vegfa_rna: symbol sa390; levels 0-1
- Vegfb_rna: symbol sa394; levels 0-1
- CXCL12_M1 macrophage : Extracellular Space: symbol sa397; levels 0-1
- ARRB2: symbol sa400; levels 0-1
- GNAI1: symbol sa402; levels 0-1
- c-FOS_M1 macrophage : Cytoplasm_active: symbol sa403; levels 0-1
- c-JUN_phosphorylated_M1 macrophage : Cytoplasm: symbol sa404; levels 0-1
- c-JUN: symbol sa405; levels 0-1
- c-FOS_M1 macrophage : Cytoplasm: symbol sa406; levels 0-1
- TSG6: symbol sa407; levels 0-1; fixed
- c-FOS_M1 macrophage : nucleus: symbol sa408; levels 0-1
- c-JUN_phosphorylated_M1 macrophage : nucleus: symbol sa409; levels 0-1
- Hif1b: symbol sa411; levels 0-1; fixed
- Hif1a: symbol sa412; levels 0-1
- NLRP3_rna: symbol sa417; levels 0-1
- IL18_M1 macrophage : Cytoplasm: symbol sa419; levels 0-1
- IL1B_M1 macrophage : Cytoplasm: symbol sa420; levels 0-1
- Casp1: symbol sa421; levels 0-1; fixed
- NLRP3: symbol sa422; levels 0-1
- ASC: symbol sa423; levels 0-1; fixed
- FASL_M1 macrophage : Extracellular Space: symbol sa426; levels 0-1
- FAS: symbol sa427; levels 0-1
- DAXX: symbol sa428; levels 0-1
- FOXO1_acetylated_M1 macrophage : Cytoplasm: symbol sa433; levels 0-1; fixed
- FOXO1_phosphorylated_acetylated: symbol sa434; levels 0-1
- FOXO1_acetylated_M1 macrophage : nucleus: symbol sa435; levels 0-1
- FOXO1: symbol sa436; levels 0-1
- Sirt1: symbol sa437; levels 0-1; fixed
- Bim_rna: symbol sa439; levels 0-1
- CXCR1: symbol sa441; levels 0-1; fixed
- IL8_M1 macrophage : Extracellular Space: symbol sa442; levels 0-1
- Src: symbol sa444; levels 0-1
- HBGEF: symbol sa448; levels 0-1; fixed
- IL23_M1 macrophage : Secreted components: symbol sa2445; levels 0-1
- IL12_M1 macrophage : Secreted components: symbol sa2446; levels 0-1
- IL6_M1 macrophage : Secreted components: symbol sa2447; levels 0-1
- IFNb_M1 macrophage : Secreted components: symbol sa2449; levels 0-1
- IFNa_M1 macrophage : Secreted components: symbol sa2450; levels 0-1
- FASL_M1 macrophage : Secreted components: symbol sa2451; levels 0-1
- IL8_M1 macrophage : Secreted components: symbol sa2452; levels 0-1
- CXCL12_M1 macrophage : Secreted components: symbol sa2453; levels 0-1
- CCL2_M1 macrophage : Secreted components: symbol sa2454; levels 0-1
- CSF2_M1 macrophage : Secreted components: symbol sa2455; levels 0-1
- TNF_M1 macrophage : Secreted components: symbol sa2456; levels 0-1
- IL18_M1 macrophage : Secreted components: symbol sa2457; levels 0-1
- IL1B_M1 macrophage : Secreted components: symbol sa2461; levels 0-1
- CCl21: symbol sa2495; levels 0-1; fixed
- CD84: symbol sa2530; levels 0-1
- PRKCQ: symbol sa2541; levels 0-1; fixed
- IKK2_phosphorylated: symbol sa2543; levels 0-1
- IKK1_phosphorylated: symbol sa2546; levels 0-1; fixed
- NFKBIE: symbol sa2550; levels 0-1
- TNFSF11: symbol sa2602; levels 0-1; fixed; UniProt O14788 TNFSF11; GeneID 8600; Ensembl ENSG00000120659; hgnc 11926; hgnc TNFSF11; refseq NM_003701
- col4a4: symbol sa2636; levels 0-1; fixed
- PTK2: symbol sa2649; levels 0-1; fixed
- INHBB: symbol sa2688; levels 0-1; fixed
- C3: symbol sa2793; levels 0-1; fixed
- EDN1: symbol sa2836; levels 0-1
- vcan: symbol sa2876; levels 0-1
- AREG: symbol sa3111; levels 0-1
- CD40LG: symbol sa3115; levels 0-1
- EDA: symbol sa3142; levels 0-1; fixed
- SEMA4A: symbol sa3159; levels 0-1
- ICAM1: symbol sa3182; levels 0-1
- CXCL1_M1 macrophage : Extracellular Space: symbol sa3188; levels 0-1; fixed; hgnc 4602; hgnc CXCL1; UniProt P09341 CXCL1; Ensembl ENSG00000163739; GeneID 2919; refseq NM_001511
- IFNE: symbol sa3200; levels 0-1; fixed
- gal: symbol sa3257; levels 0-1; fixed
- RHOA: symbol sa3266; levels 0-1
- LILRB1: symbol sa3306; levels 0-1; fixed
- PTPN6_M1 macrophage : Cytoplasm_active: symbol sa3309; levels 0-1
- SYK: symbol sa3311; levels 0-1
- PIK3AP1_phosphorylated: symbol sa3313; levels 0-1
- CRKL_phosphorylated: symbol sa3360; levels 0-1
- STAT5_phosphorylated: symbol sa3362; levels 0-1
- c-Myc_rna: symbol sa3367; levels 0-1
- CXCL16: symbol sa3645; levels 0-1
- HLA-DRB1: symbol sa3648; levels 0-1; fixed
- LTA: symbol sa3655; levels 0-1
- col4a5: symbol sa3714; levels 0-1; fixed
- CXCL13: symbol sa3717; levels 0-1; fixed
- HMGB1: symbol sa3731; levels 0-1
- ICOSLG: symbol sa3798; levels 0-1; fixed
- LGALS9: symbol sa3808; levels 0-1; fixed

Logical rules
- MYD88/TIRAP_complex_M1 macrophage : Cytoplasm: level 1 if csa27 = 1; otherwise 0
   inputs: MYD88/TIRAP/IRAK4/IRAK1_complex (activates)
   PMID 20400509
- IL18/IL18R1_complex: level 1 if sa1 = 1; otherwise 0
   inputs: IL18_M1 macrophage : Extracellular Space (activates)
   PMID 10679398
- TRADD/TRAF2/RIP1_complex_M1 macrophage : Cytoplasm: level 1 if sa181 = 1 and sa182 = 1 and sa22 = 1; otherwise 0
   inputs: TRAF2 (activates), RIP1 (activates), TRADD (activates)
   Reference hsa04668+8717
- RELA/NFKB1_complex_M1 macrophage : nucleus: level 1 if (sa335 = 1 or sa190 = 1) and csa13 = 1; otherwise 0
   inputs: RELA/NFKB1_complex_M1 macrophage : Cytoplasm (activates), CypA (activates), Prkcd (activates)
   PMID 9824778, PMID 8630106
- TRAF6/TAB1/TAB2/TAK1_complex: level 1 if sa32 = 1 and sa35 = 1 and sa34 = 1 and sa5 = 1 and csa291 = 1; otherwise 0
   inputs: TRAF6_ubiquitinated (activates), TAB2_phosphorylated (activates), TAB1 (activates), TAK1 (activates), TNFSF11/TNFRSF11/TRAF6/TRAF2_complex (activates)
   PMID 11518704
   Reference hsa04064+6887
- RELA/NFKB1_complex_M1 macrophage : nucleus_1: level 1 if csa72 = 1 and sa318 = 1; otherwise 0
   inputs: RELA/NFKB1_complex_M1 macrophage : nucleus (activates), EP300 (activates)
   PMID 9660950
- IKK_complex: level 1 if csa16 = 1 or csa3 = 1 or sa123 = 1 or csa38 = 1 or sa7 = 1 or csa4 = 1 or csa42 = 1; otherwise 0
   inputs: TRAF6/TAB1/TAB2/TAK1_complex (activates), TRAF6/ECSIT/MEKK1/TAB1/TAB2/TAK1_complex (activates), AKT1 (activates), TRAF2/RIP1/TRADD/TAK1/TAB1/TAB2_complex (activates), NIK (activates), TRADD/TRAF2/RIP1_complex_M1 macrophage : Cytoplasm_1 (activates), CSF2RA/CSF2RB_complex (activates)
   PMID 10837071, PMID 9689078, PMID 18292232, PMID 10795740, PMID 19609947, PMID 26896735
   Reference hsa04620+6885 Reference hsa04151+207 Reference hsa04668+6885
- IRAK1/IRAK4_complex_M1 macrophage : Cytoplasm: level 1 if csa11 = 1; otherwise 0
   inputs: TRAF6/IRAK1/IRAK4_complex (activates)
   PMID 31664109
- MYD88/TIRAP_complex_M1 macrophage : Cytoplasm_1: level 1 if csa18 = 1; otherwise 0
   inputs: TLR4/Md2/CD14_complex (activates)
   Reference hsa04620+7099
- RELA/NFKB1_complex_M1 macrophage : Cytoplasm: level 1 if (csa8 = 1 or csa26 = 1) and csa2 = 1; otherwise 0
   inputs: NFKBIA/RELA/NFKB1_complex (activates), IKK_complex (activates), IKKE/TBK1/TRAF3_complex (activates)
   PMID 16301742, PMID 12692549, PMID 27014261, PMID 17804627
   Reference hsa04620+4790
- TRAF6/IRAK1/IRAK4_complex: level 1 if sa10 = 1 and csa19 = 1; otherwise 0
   inputs: TRAF6 (activates), IRAK1/IRAK4_complex_M1 macrophage : Cytoplasm_1 (activates)
   PMID 11518704
- TRAF6/ECSIT/MEKK1/TAB1/TAB2/TAK1_complex: level 1 if sa42 = 1 and sa43 = 1 and sa32 = 1 and sa5 = 1 and sa34 = 1 and sa35 = 1; otherwise 0
   inputs: MEKK1 (activates), ECSIT (activates), TRAF6_ubiquitinated (activates), TAK1 (activates), TAB1 (activates), TAB2_phosphorylated (activates)
   PMID 10465784
- TNF/TNFRSF1A_complex: level 1 if sa26 = 1; otherwise 0
   inputs: TNF_M1 macrophage : Extracellular Space (activates)
   PMID 16474009
- MYD88/TIRAP/TOLLIP_complex_M1 macrophage : Cytoplasm_active: level 1 if csa28 = 1 or csa23 = 1; otherwise 0
   inputs: TLR1/TLR2_complex_M1 macrophage: Cytoplasmic membrane up (activates), TLR2/TLR6_complex (activates)
   Reference hsa04620+7097 Reference hsa04620+10333
- TLR9/DNA_complex: level 1 if sa176 = 1; otherwise 0
   inputs: DNA_simple_molecule (activates)
- IL1/IL1R_complex: level 1 if sa20 = 1; otherwise 0
   inputs: IL1B_M1 macrophage : Extracellular Space (activates)
   PMID 3011895
- SHP2/GRB2_complex: level 1 if csa46 = 1 or csa47 = 1 or csa50 = 1 or csa78 = 1; otherwise 0
   inputs: IFNAR1/IFNAR2/IFNa/JAK1/Tyk2_complex (activates), IFNAR1/IFNAR2/IFNB/JAK1/Tyk2_complex (activates), IFNGR1/IFNGR2/IFNg/JAK1/JAK2_complex (activates), IL6/IL6R/IL6ST/JAK2_complex (activates)
   PMID 9794795, PMID 22215012
   Reference hsa04630+5781 Reference hsa04630+3717
- MYD88/TIRAP/TOLLIP/IRAK1/IRAK4_complex: level 1 if sa30 = 1 and sa31 = 1 and csa12 = 1; otherwise 0
   inputs: IRAK4_phosphorylated (activates), IRAK1 (activates), MYD88/TIRAP/TOLLIP_complex_M1 macrophage : Cytoplasm_active (activates)
   PMID 20400509
   Reference hsa04620+4615
- GAL/GALR2_complex: level 1 if sa3257 = 1; otherwise 0
   inputs: gal (activates)
   PMID 17604107
- TRAM1/TRIF_complex: level 1 if sa134 = 1 and sa178 = 1; otherwise 0
   inputs: TRAM1 (activates), TRIF_M1 macrophage : Cytoplasm (activates)
   PMID 21826793
- GNA12/GNA13_complex: level 1 if csa384 = 1; otherwise 0
   inputs: GAL/GALR2_complex (activates)
   PMID 109805993
- IRAK1/IRAK4/MYD88_complex: level 1 if sa30 = 1 and sa31 = 1 and sa9 = 1; otherwise 0
   inputs: IRAK4_phosphorylated (activates), IRAK1 (activates), MYD88_M1 macrophage : Cytoplasm_active (activates)
   PMID 30076215, PMID 20862390
   Reference hsa04620+3654
- IRAK1/IRAK4_complex_M1 macrophage : Cytoplasm_1: level 1 if csa33 = 1 and sa10 = 1 and sa38 = 0 or csa10 = 1 or csa27 = 1; otherwise 0
   inputs: IRAK1/IRAK4/MYD88_complex (activates), TRAF6 (activates), IRAK3 (inhibits), MYD88/TIRAP/TOLLIP/IRAK1/IRAK4_complex (activates), MYD88/TIRAP/IRAK4/IRAK1_complex (activates)
   PMID 20400509, PMID 31664109, PMID 20400509, PMID 20400509
- TLR3/dsRNA_complex: level 1 if sa177 = 1; otherwise 0
   inputs: dsRNA_simple_molecule (activates)
- TRAF2/RIP1/TRADD/TAK1/TAB1/TAB2_complex: level 1 if csa4 = 1 and sa5 = 1 and sa35 = 1 and sa34 = 1; otherwise 0
   inputs: TRADD/TRAF2/RIP1_complex_M1 macrophage : Cytoplasm_1 (activates), TAK1 (activates), TAB2_phosphorylated (activates), TAB1 (activates)
   PMID 12547194, PMID 16260783
- GNB/GNG_complex: level 1 if (csa86 = 1 or csa92 = 1 or csa272 = 1 or csa377 = 1) and csa88 = 1; otherwise 0
   inputs: GNB/GNG/GNAI1_complex (activates), CCL2/CCR2_complex (activates), CXCR1/IL8_complex (activates), CCL21/CCR7_complex (activates), CXCL1/CXCR1_complex (activates)
   Reference hsa04062+1230 Reference hsa04062+3577
- TRADD/TRAF2/RIP1_complex_M1 macrophage : Cytoplasm_1: level 1 if csa37 = 1 and sa183 = 1; otherwise 0
   inputs: TRADD/TRAF2/RIP1_complex_M1 macrophage : Cytoplasm (activates), cIAP1 (activates)
- IFNAR1/IFNAR2/IFNa/JAK1/Tyk2_complex: level 1 if csa45 = 1 and sa275 = 1 and sa276 = 1; otherwise 0
   inputs: IFNAR1/IFNAR2/IFNa_complex (activates), Tyk2 (activates), JAK1 (activates)
   Reference hsa04151+3716
- IFNGR1/IFNGR2/IFNg/JAK1/JAK2_complex: level 1 if sa288 = 1 and csa51 = 1 and sa276 = 1 and sa114 = 1 and sa289 = 0; otherwise 0
   inputs: JAK2 (activates), IFNGR1/IFNGR2/IFNg_complex (activates), JAK1 (activates), PTPN6_M1 macrophage : Cytoplasm (inhibits), IRF5_ubiquitinated_M1 macrophage : Cytoplasm (activates)
   PMID 26366410